Organism: Caenorhabditis elegans

Receptors in cell-cell communication lists:
daf-2 (Insulin-like receptor): listed by Armingol 2022; Insulin signaling; secreted; ILP to IGFR; literature supported

Ligand: ins-37